Ortholog: lovastatin enoyl reductase
KEGG ortholog K20982
Symbol: LOVC
EC: 2.3.1.161

## Reactions catalysed
9 Malonyl-CoA + 11 NADPH + 10 H+ + S-Adenosyl-L-methionine + Acyl-carrier protein <=> Dihydromonacolin L-[acyl-carrier protein] + 9 CoA + 9 CO2 + 11 NADP+ + S-Adenosyl-L-homocysteine + 6 H2O (R07251)

## Pathways
Biosynthesis of various other secondary metabolites (map00997)
Metabolic pathways (map01100)
Biosynthesis of secondary metabolites (map01110)

## Modules
Lovastatin biosynthesis, malonyl-CoA => lovastatin acid (M00893)

## Functional classification
Enzymes > 2. Transferases > 2.3  Acyltransferases > 2.3.1  Transferring groups other than aminoacyl groups > 2.3.1.161  lovastatin nonaketide synthase

## Cross-references
COG: COG0604

## References
Ma SM et al. Complete reconstitution of a highly reducing iterative polyketide synthase. Science 326:589-92 (2009) PMID:19900898
